Pathway figure: Integration of networks of SFH targets
Paper: Systems Pharmacology and Verification of ShenFuHuang Formula in Zebrafish Model Reveal Multi-Scale Treatment Strategy for Septic Syndrome in COVID-19. Tengwen Liu, et al. Front Pharmacol. 2020;11:584057. PMC7523021, Figure 2
Possible Homo sapiens genes, matched automatically to the figure's text: CHRM1, CHRM3, PLN, ADRB2, ATP2A1, CHRNA7, PPP3CA, CHRM2, NOS1, NOS2, ADRA1B, HTR2A, NOS3, SPHK1, EGF, EGFR, GRB2, TP53, JUN, TNF, TRAF2, HSPB1, ZAP70, LAT, ICOS, GSK3B, CD28, F2R, KDR, IRS1, BAD, BCL2, MDM2

Caption: Integration of networks of SFH targets. Sepsis-related pathway including calcium signaling pathway, MAPK signaling pathway, T cell receptor signaling pathway, and PI3K-AKT signaling pathway.
